A lipid-related gene of Caenorhabditis elegans (LIPID MAPS Proteome Database).

Similarity: Belongs to the AB hydrolase superfamily. Lipase family.
GO function: hydrolase activity, acting on ester bonds (IEA)
GO process: lipid catabolic process (IEA)
GO component: lysosome (IDA)
Domains: Alpha/Beta hydrolase fold; Alpha/beta hydrolase fold-1; Lipase, eukaryotic; Partial AB-hydrolase lipase domain

Together, these records describe lipl-1, Protein LIPL-1 (Caenorhabditis elegans).